Pervasive Development Disorder
Organism: Homo sapiens
Source: DisGeNet, disease

Members (3):
1. DRD4, MECP2, MRTFB